The Phosphate Permease (Pho1) Family (TC 2.A.94)
================================================

Transporter Classification Database family. Class 2: Electrochemical Potential-driven Transporters; subclass 2.A: Porters (uniporters, symporters, antiporters). Superfamily: IT Superfamily. 8 transport systems.

2.A.94.1.1  Putative phosphate transporter, Pho1 (one of ten paralogues) (782 aas; 10 or 11 TMSs) (Hamburger et al., 2002)
Example: Pho1 of Arabidopsis thaliana (Q8S403) [Plants]
Substrates: phosphate(3-)
Protein: PHO1 (Q8S403) - Phosphate transporter PHO1 - Arabidopsis thaliana (Mouse-ear cress) - 7 TMS - Cell membrane / Multi-pass membrane protein
PMIDs: 11971143, 10819329
Pfam: PF03124, PF03105

2.A.94.1.2  Xenotropic and polytropic murine-leukemia virus receptor Xpr1 of 671 aas and 11 or 12 TMSs. XPR1 senses intracellular Pi levels via its SPX domain and downregulates cellular Pi uptake via the C-terminal domain; it may not be a transporter (Burns et al. 2024).
Example: Xpr1 of Culex pipiens (XP_001850310) [Insects]
Protein: B0WNM6 - Xpr1 - Culex quinquefasciatus (Southern house mosquito) - 9 TMS - Secreted
Pfam: PF03124, PF03105

2.A.94.1.3  Pho1 homologue of 396 aas and probably either 10 or 11 TMSs, ERD1.
Example: ERD1 of Cercospora beticola
Substrates: phosphate(3-)
Protein: XP_023450174.1 - Protein ERD1 1 - Cercospora beticola - 9 TMS

2.A.94.1.4  EXS-domain-containing protein of 565 aas and probably 10 or 11 TMSs.
Example: EXS protein of Mortierella elongata
Substrates: phosphate(3-)
Protein: OAQ22862.1 - EXS-domain-containing protein - Mortierella elongata AG-77 - 7 TMS

2.A.94.1.5  EXS family protein of 414 aas and 8 - 11 TMSs.
Example: EXS protein of Tetrahymena thermophila
Protein: XP_001033198.3 - EXS family protein - Tetrahymena thermophila SB210 - 8 TMS

2.A.94.1.6  The Xenotropic and polytropic retrovirus receptor 1, the XPR1 or SLC53A1 protein, also called SYG1 or XR of 696 aas and 10 - 12 TMSs. XPR1 exports inorganic phosphate in metazoans (Giovannini et al. 2013) and is associated with Primary Familial Brain Calcification (PFBC, formerly known as Fahr disease or Idiopathic Basal Ganglia Calcification in idiopathic forms) (Legati et al. 2015 and Anheim et al. 2016). It binds inositol hexakisphosphate (Ins6P) and similar inositol polyphosphates, such as 5-diphospho-inositol pentakisphosphate (5-InsP7), important intracellular signaling molecules (Wild et al. 2016). It has been associated with Primary Familial Brain Calcification (PFBC) (Monfrini et al. 2023). XPR1 senses intracellular Pi levels via its SPX domain and downregulates cellular Pi uptake via the C-terminal domain; it may not be a transporter (Burns et al. 2024). However, Zhang et al. 2025 provided structural insights into the mechanism of phosphate recognition and transport by XPR1.
Example: XPR1 of Homo sapiens
Substrates: phosphate(3-)
Protein: XPR1 (Q9UBH6) - Solute carrier family 53 member 1 - Homo sapiens (Human) - 11 TMS - Cell membrane / Multi-pass membrane protein

2.A.94.1.7  Erd1 of 362 aas, possibly with 7 TMSs in a 1 + 2 + 3 + 1 TMS arrangement, where the first 3 TMSs are stronly hydrophobic, but the last 4 are only moderately hydrophobic. It is required for the retention of luminal endoplasmic reticulum/Golgi proteins and affects glycoprotein processing in the Golgi apparatus. Protein glycosylation in the Golgi is a sequential process that requires proper distribution of transmembrane glycosyltransferase enzymes in the appropriate Golgi compartments. Some of the cytosolic machinery required for the steady-state localization of some Golgi enzymes are known. Erd1 facilitates Golgi glycosyltransferase recycling by directly interacting with both the Golgi enzymes and the cytosolic receptor, Vps74 (Sardana et al. 2021). Loss of Erd1 function results in mislocalization of Golgi enzymes to the vacuole/lysosome. Erd1 forms an integral part of the recycling machinery while ensuring productive recycling of several early Golgi enzymes. It also determines how the localization of Golgi glycosyltransferases is spatially and temporally regulated (Sardana et al. 2021).
Example: Erd1 of Saccharomyces cerevisiae
Substrates: protein
Protein: ERD1 (P16151) - Protein ERD1 - Saccharomyces cerevisiae (strain ATCC 204508 / S288c) (Baker's yeast) - 4 TMS - Endoplasmic reticulum membrane / Multi-pass membrane protein

2.A.94.1.8  
Substrates: phosphate(3-)
Protein: BAF19596.1